Organism: Homo sapiens
Source: DisGeNet, disease

Members (17):
- ACVRL1, AQP1, ATP13A3, BMPR1B, BMPR2, CAV1, CBLN2, EIF2AK4, ENG, GDF2, KCNA5, KCNK3, SMAD1, SMAD4, SMAD9, SOX17, TBX4

Category: Pulmonary arterial hypertension